Organism: Homo sapiens
EC: 1.1.1.184

## Function
Has low NADPH-dependent oxidoreductase activity towards 4-benzoylpyridine and menadione (in vitro).

## Reactions catalysed
Doxorubicin + NADPH => Doxorubicinol + NADP

Enzyme or complex: Carbonyl reductase [NADPH] 3 (CBR3, UniProt O75828)